microRNA: hsa-miR-299-3p
Species: Homo sapiens
Database: miRTarBase
Content: experimentally tested microRNA to target interactions; genes are those of the organism named

Repressed targets with strong evidence (3):
- ABCE1 (ATP binding cassette subfamily E member 1): Luciferase reporter assay (site CCCACAU, GGGUACA); PMID 26617714
- FXN (frataxin): Luciferase reporter assay; PMID 23382970
- TGIF1 (TGFB induced factor homeobox 1): Luciferase reporter assay, Western blotting, qRT-PCR, Immunoprecipitaion (IP), Immunohistochemistry (IHC), Flow cytometry, RNA pull down assay (site UUCGCCAAAUGGUA-GGGUGUAU); PMID 38067260

Weak evidence from HITS-CLIP, PMID 19536157 (2):
CPT1A, TNFRSF1B

Weak evidence from HITS-CLIP, PMID 23313552 (3):
- PPP1R10 (protein phosphatase 1 regulatory subunit 10)
- PTPN14 (protein tyrosine phosphatase non-receptor type 14)
- ATXN2 (ataxin 2)

Weak evidence from HITS-CLIP, PMID 23824327 (5):
CCDC149 DNAL1 NAV2 THBS2 UBE2D4

Weak evidence from HITS-CLIP, PMID 24906430 (1):
RAB7A

Weak evidence from PAR-CLIP, PMID 20371350 (4):
SMAD5, FIGNL1, PEG10, CCDC6

Weak evidence from PAR-CLIP, PMID 21572407 (5):
LAPTM4A INCENP PABIR2 OCLN KYAT3

Weak evidence from PAR-CLIP, PMID 22012620 (4):
RAB32, ZNF76, MYCN, ITGB3BP

Weak evidence from PAR-CLIP, PMID 23446348 (12):
BCL2L13, COX20, DDI2, GTF2A1, H3C10, HNRNPA0, ORAI2, PALM2AKAP2, RBM22, VEGFA, ZNF207, ZNF703

Weak evidence from PAR-CLIP, PMID 23592263 (17):
ACADSB B4GALT5 CDC5L FEM1A H3C14 H3C15 MRPS27 NEGR1 NUFIP2 PMP22 PRKAA1 PTP4A1 SETD1B SHOC2 TENT4A TXLNA WDR81

Weak evidence from PAR-CLIP, PMID 24398324 (3):
OVOL1, SMCR8, E2F6

Weak evidence from PAR-CLIP, PMID 26701625 (11):
PTPRJ, TRMT5, PISD, VPS26B, HDGF, ONECUT3, KLHDC10, FSCN1, SHANK3, SMTN, ASB6

Weak evidence from qRT-PCR, PMID 23362143 (1):
- IGF1 (insulin like growth factor 1)
